MNXR184281: mitogen-activated protein kinase kinase kinase

Reaction: MAPKK-Ser-or-Thr-phosphate + H(+) + ADP = MAPKK-L-serine-or-L-threonine + ATP
Mass and charge balanced.
Compounds:
- MAPKK-Ser-or-Thr-phosphate (MNXM1091372; seedM:cpd36178), C3H4NO5P*3, charge -1, SMILES [*][NH2+][C@H](C([*])=O)C([*])OP(=O)([O-])[O-]
- H(+) (MNXM1; mnx:PROTON), H, charge 1, SMILES [H+]
- ADP (MNXM40333; chebi:456216), C10H12N5O10P2, charge -3, SMILES NC1=NC=NC2=C1N=CN2[C@@H]1O[C@H](COP(=O)([O-])OP(=O)([O-])[O-])[C@@H](O)[C@H]1O
- MAPKK-L-serine-or-L-threonine (MNXM1091454; seedM:cpd36967), C3H5NO2*3, charge 1, SMILES [*][NH2+][C@H](C([*])=O)C([*])O
- ATP (MNXM3; chebi:30616), C10H12N5O13P3, charge -4, SMILES NC1=NC=NC2=C1N=CN2[C@@H]1O[C@H](COP(=O)([O-])OP(=O)([O-])OP(=O)([O-])[O-])[C@@H](O)[C@H]1O
EC numbers: 2.7.11.25 (mitogen-activated protein kinase kinase kinase)

The same reaction in each source database:
- ModelSEED rxn41858: ATP + MAPKK-L-serine-or-L-threonine = ADP + H+ + MAPKK-Ser-or-Thr-phosphate
